Pathway figure: Kinetic models describing the in vivo metabolism of the HDL apolipoproteins on each HDL size fraction
Paper: Multiple apolipoprotein kinetics measured in human HDL by high-resolution/accurate mass parallel reaction monitoring. Sasha A. Singh, et al. J Lipid Res. 2016 Apr;57(4):714-728. PMC4808760, F6
Possible Homo sapiens genes, matched automatically to the figure's text: APOA1, APOA2, PREP, APOE, APOM, APC, APOA4, APOC3, RPE

Caption: Kinetic models describing the in vivo metabolism of the HDL apolipoproteins on each HDL size fraction. SAAM II models highlighting the synthesis and removal pathways for each apolipoprotein across the HDL size fractions: ApoA-I (A), ApoA-II (B), ApoE (C), ApoM (D), ApoC-III (E) and ApoA-IV (F). Each model contains an input compartment, which represent the plasma amino acid precursor pool (D3-Leu tracer enrichment in plasma) expressed as a forcing function. The same D3-Leu tracer enrichment curve was used for all protein models per participant. The source compartment accounts for the time necessary for labeled protein to appear on each HDL size fraction in plasma. Source pathways: number next to arrow represents average flux (mg/kg/d) through each pathway for the three participants. Numbers in parentheses represent average percent source of each protein into each HDL size fraction. Removal pathways: numbers next to arrows are average rates (pools/day), and numbers in parentheses are average percent of protein removed by that pathway. EVD may represent a processing compartment that includes apoA-I on prebeta that has been secreted but is outside the systemic circulation. LA1 prebeta may be generated from α3 HDL through the release of LA1. ApoA-II α3 and α2 arrows: top dashed arrow is a source and bottom solid arrow is a removal pathway.
